Cdc25c (MGI:MGI:88350)
GO-CAM causal activity model. Organism: Mus musculus.

Annotated activities:
- Cdc25c has protein binding; input Ywhab [physical interaction: PMID 12937170]
Other statements:
- Cdc25c (located in cytoplasm) [direct assay: PMID 12937170]
- Cdc25c (located in mitochondrial intermembrane space) [direct assay: PMID 25002142]
- Cdc25c (located in nucleus) [direct assay: PMID 12937170]